Reaction: 3-oxo-(7Z,10Z,13Z)-hexadecatrienoyl-CoA + CoA = (5Z,8Z,11Z)-tetradecatrienoyl-CoA + acetyl-CoA
Not balanced or not checked.

The same reaction in each source database:
- BiGG: Acetyl-CoA + (5Z,8Z,11Z)-tetradecatrienoyl-CoA = Coenzyme A + 3-oxo-(7Z,10Z,13Z)-hexadecatrienoyl-CoA

Names: Beta-ketoacyl CoA thiolase (16:3 3-oxo-(7Z,10Z,13Z))

Source identifiers: BiGG KAT163_3OXO7Z10Z13Z_m, BiGG KAT163_3OXO7Z10Z13Z_x
MetaNetX MNXR159045
